Predicted human protein complexes, hu.MAP 2.0, confidence level 5 of 5 (1 is the highest)

Complex 05571: ACOT13, TALDO1, LAMA1, LAMA2, HDDC3, CBFB
Complex 05575: RAPGEF1, PEAK1, PRAG1, IFIT5, DOCK1, CRKL
Complex 05576: ALDH1L2, LRRC39, LRRC42, SUGT1
Complex 05579: VIPAS39, MATN1, CILP2, MATN4
Complex 05586: RNASEH2B, RNASEH2A, CHMP2B, SPAST, CMTR1, SETD3, CHID1, VAT1
Complex 05587: LRRTM2, CNPY4, CHAD, PODN, EID2, KERA
Complex 05592: RBM4B, ZFP62, MYEF2, RBM4
Complex 05593: TMEM256, ZNF431, ICAM3, TYRP1
Complex 05597: SOX11, CEP44, SOX13, CEP85, SOX1, SOX6, SOX5
Complex 05598: PLXDC2, AKR1C4, GDPD2
Complex 05599: ALDH5A1, EFCAB5, SPAG7
Complex 05606: SEMA7A, LPAR3
Complex 05608: SLC30A6, SLCO1B1, SLC30A5, FAM83B, SETD9, BLZF1, USO1
Complex 05612: ARRB1, BRPF1, WARS2, IRF9, SAG, CAD
Complex 05615: ADAMTS12, FABP4, SNRK, GDF5
Complex 05616: ZSCAN32, ZSCAN22, ZKSCAN2, ZSCAN30, SCAND1, ZNF24
Complex 05617: CAMK2G, PFDN5
Complex 05619: CYBRD1, MIER2, CDYL2, CDYL
Complex 05626: HNRNPUL1, WDR44
Complex 05633: TPPP3, KYAT1, OPA1
Complex 05636: WDR53, SYAP1, NEMF, NACA, EIF5
Complex 05639: NYNRIN, HSPB1, HSPB6, CRYAB
Complex 05641: PTPN11, BLVRB, NUDT1, AGFG1, ISOC1, APRT, ADI1
Complex 05642: NDUFAF7, TRAP1, GLO1, NAXD
Complex 05644: PLA2G10, ZSWIM7, SWSAP1, SPIDR, TDP2
Complex 05645: SNAP91, CAMK2A, HMGCS1, DPYSL3, CAMK2B, H2BC13, VSNL1, STX1B, ATP4A, PRDM1, CRMP1, CNTN1, GPM6B, GNG2, SYN1, LIPC, MAPT, SYP
Complex 05646: LYZL1, GKN1
Complex 05648: PDLIM5, ZNF207, RWDD2B, MYH11, MKNK1, DCAF5, MPP1
Complex 05650: RAVER1, FKBP9, PHF14, TCF20, UBFD1, RAI1
Complex 05656: TCEAL4, USP11
Complex 05659: PIWIL3, EEF1E1, USP19, DARS1, QARS1, AIMP1, SDCBP, MARS1, IARS1, EPRS1, LARS1, AIMP2, RARS1, QARS
Complex 05660: CRIPTO, RMND5B, TLL1, BMP1, TLL2, IL18
Complex 05662: SPATS2L, SPOUT1, ZNF131, DIMT1, RIOX1, TFB1M, GNL3L, SRP72, MRM3, BLM
Complex 05663: SUGP1, VPS25, VPS36, BTAF1, SNF8
Complex 05666: PDZRN3, ZNF785, FAM13C, BEND3, DOCK6, MTCL1, USP34, RBAK, TRIO
Complex 05668: ASS1, PFKP, PFKM, PFKL
Complex 05670: RTBDN, GAS6, ZER1
Complex 05673: CDK5R1, CCNI2, CDK5
Complex 05676: TMEM230, MBLAC2, ATP11C, IL12A, F11R
Complex 05682: RACGAP1, SMNDC1, SHCBP1, KIF23